A lipid-related gene of Mus musculus (LIPID MAPS Proteome Database).

Cofactor: Name=Ca(2+); Xref=ChEBI:CHEBI:29108; Evidence={ECO:0000250};
Function: May mediate accelerated ATP-independent bidirectional transbilayer migration of phospholipids upon binding calcium ions that results in a loss of phospholipid asymmetry in the plasma membrane. May play a central role in the initiation of fibrin clot formation, in the activation of mast cells and in the recognition of apoptotic and injured cells by the reticuloendothelial system.
Similarity: Belongs to the phospholipid scramblase family. {ECO:0000305}.
Subcellular Location: Membrane {ECO:0000250}; Single-pass type II membrane protein {ECO:0000250}.
Tissue Specificity: Expressed in erythrocyte membranes, blood platelets, blood leukocytes, T- and B-lymphocytes, vascular endothelium, spleen, thymus, prostate, testis, uterus, intestine and colon.
GO function: metal ion binding (IEA)
GO process: cellular response to lipopolysaccharide (IEP)
GO component: cytoplasm (IDA); integral component of membrane (IEA); nucleus (IDA)
Domains: Scramblase

This is Plscr2, phospholipid scramblase 2 (Mus musculus).